Caption: Ribosomal protein haploinsufficiency results in the accumulation of partially assembly intermediates that result in nucleolar stress signaling. Nucleolar stress, in turn, leads to p53 activation and either cell cycle arrest or apoptosis. These steps are outlined in red. Interdicting mutations that subvert the p53 pathway and favor the outgrowth of malignant clones are shown in green. Also shown in green are interdicting mutations that could enhance ribosomal protein synthesis and diminish nucleolar stress but because of the oncogenic nature of the genes involved could again favor the outgrowth of malignant clones.
Paper: Diamond Blackfan Anemia: Diagnosis, Treatment and Molecular Pathogenesis. Jeffrey M. Lipton, et al. Hematol Oncol Clin North Am. ;23(2):261-282. PMC2886591, F3
Pathway figure: Diamond Blackfan Anemia: Diagnosis, Treatment and Molecular Pathogenesis
